MNXR185080: reaction in the MetaNetX namespace

Reaction: hydrogen sulfide = S-sulfanylglutathione + glutathione
Not balanced or not checked.
Compounds:
- hydrogen sulfide (MNXM1366460; chebi:29919), HS, charge -1, SMILES [H][S-]
- S-sulfanylglutathione (MNXM2032; chebi:58905), C10H16N3O6S2, charge -1, SMILES [NH3+][C@@H](CCC(=O)N[C@@H](CSS)C(=O)NCC(=O)[O-])C(=O)[O-]
- glutathione (MNXM490899; chebi:57925), C10H16N3O6S, charge -1, SMILES [NH3+][C@@H](CCC(=O)N[C@@H](CS)C(=O)NCC(=O)[O-])C(=O)[O-]

The same reaction in each source database:
- ModelSEED rxn43316: GSH + S-Sulfanylglutathione = H2S
